Persulfidated proteins identified in root tissues involved in autophagy
Label-Free Quantitative Proteomic Analysis of Nitrogen Starvation in Arabidopsis Root Reveals New Aspects of H2S Signaling by Protein Persulfidation. Ana Jurado-Flores, et al. Antioxidants (Basel). 2021 Apr;10(4):508. PMC8064375, F4

Persulfidated proteins identified in root tissues involved in autophagy. Simplified schematic drawing showing the persulfidated proteins identified as being involved in autophagy induction, vesicle nucleation, autophagosome elongation and closure, vacuole fusion and material digestion. The rectangular boxes represent the abbreviated name of the proteins involved in the autophagy pathway, and the green color of the boxes indicates proteins identified in this proteomic analysis. Adapted from the Kyoto Encyclopedia of Genes and Genomes (KEGG) Pathway database resource for pathway mapping.

Possible Homo sapiens genes, matched automatically to the figure's text: ATG13, ATG12, ATG10, ATG7, ATG3
